Myofibril assembly enabled by vcp Drer
Organism: Danio rerio
Type: Gene Ontology causal activity model
Gene products: vcp

Activities:
1. activity of vcp [PMID 35743185]
   is causally upstream of or within myofibril assembly [PMID 35743185]
2. activity of vcp [PMID 35743185]
   is causally upstream of or within cardiac muscle cell development [PMID 35743185]
3. activity of vcp [PMID 35743185]
   is causally upstream of or within response to endoplasmic reticulum stress [PMID 35743185]
4. activity of vcp [PMID 35743185]
   is causally upstream of or within heart contraction [PMID 35743185]